NOX1 (NADPH oxidase 1)
Signalling relations curated in SPIKE. Organism: Homo sapiens.

Member of: TNFR1 (complex)